Regulon: FadR regulon
Organism: Escherichia coli K-12 MG1655
Source: RegulonDB 14.5
Regulator type: transcription factor
Targets: 23 genes (12 activated, 11 repressed, 0 both)
Site symmetry: inverted-repeat
Sequences: binding site in capitals, flanks in lower case
FadR, Fatty acid degradation Regulon , is a multifunctional dual regulator that exerts negative control over the fatty acid degradative regulon and acetate metabolism , whereas it is responsible for maximal expression of unsaturated fatty acid biosynthesis . FadR coordinately regulates fatty acid biosynthesis and fatty acid degradation at the level of transcription . In this way, FadR functions as a switch between fatty acid β-oxidation and fatty acid biosynthesis . FadR is a global regulator of lipid metabolism and a global regulator of fatty acid (FA) metabolism, acting both as a repressor of catabolism and an activator of anabolism, two directly opposing pathways, degradation and synthesis .
Encoded by: fadR
Also called: Ole; Dec; ThdB; OleR; FadR
Active forms: FadR, FadR-an acyl-CoA
Effectors that activate it: an acyl-CoA

Regulated transcription units and genes:
- fadH (promoter fadHp): fadH, 2,4-dienoyl-CoA reductase
    repressor, site gctaaattagAACTCATCCGACCACATaacaattatt at 4.0 from the transcription start; strong evidence (a person inferred or reviewed a computer inference of sequence function based on similarity to a consensus sequence.; binding of purified proteins; gene expression analysis). PMID 16849788, 20622065
- fadM (promoter fadMp1, sigma24): fadM, long-chain acyl-CoA thioesterase FadM
    repressor, site aagaggtcatACCAGTTATGACCTCTGtacttataac at 2.0 from the transcription start; weak evidence (a person inferred or reviewed a computer inference of sequence function based on similarity to a consensus sequence.; high-throughput dna affinity purification (dap) sequencing). PMID 18576672, 34824476
- fadR (promoter fadRp1, sigma70): fadR, DNA-binding transcriptional dual regulator FadR
    activator when bound to an acyl-CoA, site gtagttagccCTCTGGTATGATGAGTCcaactttgtt at -10.0 from the transcription start; weak evidence (automated inference based on similarity to consensus sequences). PMID 23026122
- fabHDG (promoter fabHp): fabH, 3-oxoacyl-[acyl carrier protein] synthase 3; fabD, [acyl-carrier-protein] S-malonyltransferase; fabG, 3-oxoacyl-[acyl-carrier-protein] reductase FabG
    activator, site attcagtcacCTCAACCCCGACCAGTAtaacggcgcc at -38.0 from the transcription start; confirmed evidence (a person inferred or reviewed a computer inference of sequence function based on similarity to a consensus sequence.; binding of purified proteins; site mutation; gene expression analysis). PMID 23026122, 23772072
- fabI (promoter fabIp): fabI, enoyl-[acyl-carrier-protein] reductase
    activator, site ccgcagcctgCTCCGGTCGGACCTGGCaactatagct at -48.0 from the transcription start; strong evidence (automated inference based on similarity to consensus sequences; binding of purified proteins; gene expression analysis). PMID 25802297
- accA (promoter accAp2): accA, acetyl-CoA carboxyltransferase subunit α
    activator, site atcgtcagcgGACAGGTCAGCTTTGATgacttcagcg at -38.0 from the transcription start; strong evidence (automated inference based on similarity to consensus sequences; binding of purified proteins; gene expression analysis). PMID 25802297
- accBC (promoter accBp2): accB, biotin carboxyl carrier protein; accC, biotin carboxylase
    activator, site tgattatcttCCCTGATAAGACCAGTAtttagctgcc at -49.0 from the transcription start; strong evidence (automated inference based on similarity to consensus sequences; binding of purified proteins; gene expression analysis). PMID 25802297
- accD (promoter accDp, sigma70): accD, acetyl-CoA carboxyltransferase subunit β
    activator, site aaaagtaactCCGCGGTTCGACCACTTttttatccaa at -49.0 from the transcription start; strong evidence (automated inference based on similarity to consensus sequences; binding of purified proteins; gene expression analysis). PMID 25802297
- fadBA (promoter fadBp, sigma70): fadB, multifunctional fatty acid oxidation complex subunit alpha; fadA, 3-ketoacyl-CoA thiolase
    repressor, site acttcgactcATCTGGTACGACCAGATcaccttgcgg at 9.0 from the transcription start; weak evidence (a person inferred or reviewed a computer inference of sequence function based on similarity to a consensus sequence.; binding of cellular extracts; high-throughput dna affinity purification (dap) sequencing). PMID 34824476, 10396600, 8755903, 1569108
- fadL (promoter fadLp, sigma38): fadL, long-chain fatty acid outer membrane channel / bacteriophage T2 receptor
    repressor, site gcaacattccAGCTGGTCCGACCTATActctcgccac at -17.0 from the transcription start; confirmed evidence (binding of purified proteins; a person inferred or reviewed a computer inference of sequence function based on similarity to a consensus sequence.; binding of cellular extracts; gene expression analysis; high-throughput dna affinity purification (dap) sequencing). PMID 23029459, 34824476, 10396600, 8446033, 8755903, 1987139, 8413182
    repressor, site tactctcgccACTGGTCTGATTTCTAAgatgtacctc at 9.0 from the transcription start; strong evidence (binding of purified proteins; a person inferred or reviewed a computer inference of sequence function based on similarity to a consensus sequence.; binding of cellular extracts; high-throughput dna affinity purification (dap) sequencing). PMID 23029459, 34824476, 10396600, 8446033, 8755903, 1987139, 8413182
- uspA (promoter uspAp1, sigma70): uspA, universal stress protein A
    repressor, site agaaacgctaGCTGGCCAGTCATCGACaactttatgg at 97.0 from the transcription start; confirmed evidence (binding of purified proteins; a person inferred or reviewed a computer inference of sequence function based on similarity to a consensus sequence.; binding of cellular extracts; gene expression analysis). PMID 8932299
    repressor, site ctataaggtaAGGATGGTCTTAACACTgaatctttac at 5.0 from the transcription start; confirmed evidence (binding of purified proteins; a person inferred or reviewed a computer inference of sequence function based on similarity to a consensus sequence.; binding of cellular extracts; gene expression analysis). PMID 8932299
- fadE (promoter fadEp): fadE, acyl-CoA dehydrogenase
    repressor, site atatcatcacAAGTGGTCAGACCTCCTacaagtaagg at 74.0 from the transcription start; strong evidence (a person inferred or reviewed a computer inference of sequence function based on similarity to a consensus sequence.; binding of purified proteins; gene expression analysis; high-throughput dna affinity purification (dap) sequencing). PMID 12057976, 34824476
- fabA (promoter fabAp, sigma70): fabA, β-hydroxyacyl-acyl carrier protein dehydratase/isomerase
    activator, site gtttattccgAACTGATCGGACTTGTTcagcgtacac at -38.0 from the transcription start; strong evidence (a person inferred or reviewed a computer inference of sequence function based on similarity to a consensus sequence.; binding of cellular extracts; gene expression analysis). PMID 21276098, 10396600, 8755903, 1505031
- fadD-sroD (promoter fadDp, sigma70): fadD, long-chain-fatty-acid—CoA ligase; sroD
    repressor, site aagaaacagcGGCTGGTCCGCTGTTTCtgcattctta at -106.0 from the transcription start; strong evidence (binding of purified proteins). PMID 1460045, 23029459, 10396600
    repressor, site gtaattatcaAGCTGGTATGATGAGTTaatattatgt at -20.0 from the transcription start; strong evidence (binding of purified proteins). PMID 1460045, 23029459, 10396600
- fadIJ (promoter fadIp, sigma70): fadI, 3-ketoacyl-CoA thiolase FadI; fadJ, anaerobic multifunctional fatty acid oxidation complex subunit alpha
    repressor, site taagactatgATCAGGTCAGACCACTTtatttatttt at 8.0 from the transcription start; strong evidence (a person inferred or reviewed a computer inference of sequence function based on similarity to a consensus sequence.; binding of purified proteins; gene expression analysis; high-throughput dna affinity purification (dap) sequencing). PMID 12535077, 34824476
- iclR (promoter iclRp): iclR, DNA-binding transcriptional repressor IclR
    activator, site gttcaacattAACTCATCGGATCAGTTcagtaactat at -54.0 from the transcription start; confirmed evidence (binding of purified proteins; site mutation; gene expression analysis; high-throughput dna affinity purification (dap) sequencing). PMID 8755903, 34824476
- fabB (promoter fabBp, sigma70): fabB, 3-oxoacyl-[acyl carrier protein] synthase 1
    activator, site tctattaaatGGCTGATCGGACTTGTTcggcgtacaa at -39.0 from the transcription start; strong evidence (a person inferred or reviewed a computer inference of sequence function based on similarity to a consensus sequence.; binding of purified proteins; gene expression analysis). PMID 11566998, 21276098, 10396600
